# crotonoyl-CoA(4-)
Type: small molecule
Organism: Homo sapiens
Identifier: CHEBI:57332

Curated causal relations that act on it:
ACADS (Short-chain specific acyl-CoA dehydrogenase, mitochondrial) up-regulates the quantity of crotonoyl-CoA(4-) (small molecule) by chemical modification.
  Evidence (PMID 11134486; Homo sapiens): Short-chain acyl-CoA dehydrogenase (SCAD) (EC 1.3.99.2) is the first enzyme of the mitochondrial short-chain β-oxidation spiral catalyzing the dehydrogenation of C4 and C6 fatty acids

butyryl-CoA(4-) (small molecule) up-regulates the quantity of crotonoyl-CoA(4-) (small molecule) as its precursor.
  Evidence (PMID 11134486; Homo sapiens): Short-chain acyl-CoA dehydrogenase (SCAD) (EC 1.3.99.2) is the first enzyme of the mitochondrial short-chain β-oxidation spiral catalyzing the dehydrogenation of C4 and C6 fatty acids

ECHS1 (Enoyl-CoA hydratase, mitochondrial) down-regulates the quantity of crotonoyl-CoA(4-) (small molecule) by chemical modification.
  Evidence (PMID 40804397; Homo sapiens): The ECHS1 (short-chain enoyl-CoA hydratase 1) gene is critical for mitochondrial fatty acid β-oxidation and branched-chain amino acid metabolism. In particular, enzymatic assays and molecular characterization from the late 20th to early 21st century confirmed that ECHS1 catalyzes the hydration of short-chain enoyl-CoA, a key step in mitochondrial β-oxidation, essential for metabolic stability.